Caption: Discoveries in the field of NLK signalling using mouse models. NLK is an evolutionary conserved MAP kinase known to be a negative regulator of the Wnt/β-catenin signalling pathway. Over recent years, mouse models targeting NLK have been established that have led to the discovery of NLK playing an important role in the function of organs including heart, lung, and skeleton. Additionally, multiple breakthroughs have been made showing that NLK regulates the function and differentiation of various immune cells. Finally, evidence has shown that NLK can regulate the phenotype seen in numerous neurodegenerative diseases. Representative summaries are given of major findings regarding the use of mouse models to study the function of NLK signalling. Images in the figure is taken from BioRender.com.
Paper: Nemo-Like Kinase in Development and Diseases: Insights from Mouse Studies. Renée Daams, et al. Int J Mol Sci. 2020 Dec;21(23):9203. PMC7731171, F1
Pathway figure: Discoveries in the field of NLK signalling using mouse models
